OR4K15 (olfactory receptor, family 4, subfamily K, member 15)
Signalling relations curated in SPIKE. Organism: Homo sapiens.

Member of: Olfactory receptors-F4 (family)